Curated chemical-gene interactions, Comparative Toxicogenomics Database
Organism: Mus musculus

The compound analog results in increased activity of protein:
- Ahr (PMID 28669845)

The compound results in increased activity of protein:
- Cyp1a2 (PMID 8001243)

Interactions in context:
- the compound analog inhibits the reaction [3-(2-hydroxy-4-(1,1-dimethylheptyl)phenyl)-4-(3-hydroxypropyl)cyclohexanol binds to CNR2 protein] (PMID 21880487)
- [acenaphthylene co-treated with acenaphthene co-treated with the compound co-treated with fluorene co-treated with phenanthrene co-treated with anthracene] results in increased expression of CYP1A2 mRNA (PMID 7750161)

Compound: dibenzofuran (MeSH C023614)
